narS
Mycobacterium tuberculosis, iPTMnet

Note: the organism is that of the substrates

Substrates (phosphorylation sites) (1):
- Rv0845 (sensor histidine kinase NarS): H241 (UniProt); PMID 25659431
